Reaction catalysed:
- tRNA(Trp) + L-tryptophan + ATP = L-tryptophyl-tRNA(Trp) + AMP + diphosphate + H(+)
Rhea reactions: tRNA(Trp) + L-tryptophan + ATP = L-tryptophyl-tRNA(Trp) + AMP + diphosphate + H(+) (RHEA:24080)

Swiss-Prot proteins (171 in 160 organisms):
- Aeropyrum pernix (strain ATCC 700893 / DSM 11879 / JCM 9820 / NBRC 100138 / K1): trpS (Q9Y924)
- Agrobacterium fabrum (strain C58 / ATCC 33970) (Agrobacterium tumefaciens (strain C58)): trpS (Q8UIE8)
- Aliivibrio fischeri (strain ATCC 700601 / ES114) (Vibrio fischeri): trpS (Q5E2G5)
- Aquifex aeolicus (strain VF5): trpS (O67115)
- Arabidopsis thaliana (Mouse-ear cress): At3g04600 (Q9SR15), OVA4 (Q8RXE9)
- Archaeoglobus fulgidus (strain ATCC 49558 / DSM 4304 / JCM 9628 / NBRC 100126 / VC-16): trpS (O28579)
- Bacillus anthracis: trpS (Q81TS6)
- Bacillus subtilis (strain 168): trpS (P21656)
- Blochmanniella floridana: trpS (Q7VRN5)
- Bordetella bronchiseptica (strain ATCC BAA-588 / NCTC 13252 / RB50) (Alcaligenes bronchisepticus): trpS (Q7WGI7)
- Bordetella parapertussis (strain 12822 / ATCC BAA-587 / NCTC 13253): trpS (Q7W5T6)
- Bordetella pertussis (strain Tohama I / ATCC BAA-589 / NCTC 13251): trpS (Q7VZ05)
- Borreliella burgdorferi (strain ATCC 35210 / DSM 4680 / CIP 102532 / B31) (Borrelia burgdorferi): trpS (O51038)
- Bos taurus (Bovine): WARS1 (P17248), WARS2 (Q3T099)
- Bradyrhizobium diazoefficiens (strain JCM 10833 / BCRC 13528 / IAM 13628 / NBRC 14792 / USDA 110): trpS (Q89W91)
- Brucella melitensis biotype 1 (strain ATCC 23456 / CCUG 17765 / NCTC 10094 / 16M): trpS (P67586)
- Brucella suis biovar 1 (strain 1330): trpS (P67587)
- Buchnera aphidicola subsp. Acyrthosiphon pisum (strain APS) (Acyrthosiphon pisum symbiotic bacterium): trpS (P57602)
- Buchnera aphidicola subsp. Baizongia pistaciae (strain Bp): trpS (P59466)
- Buchnera aphidicola subsp. Schizaphis graminum (strain Sg): trpS (Q8K941)
- Caenorhabditis elegans: prx-10 (C0HKD6)
- Caldanaerobacter subterraneus subsp. tengcongensis (strain DSM 15242 / JCM 11007 / NBRC 100824 / MB4) (Thermoanaerobacter tengcongensis): trpS (Q8R9X8)
- Campylobacter jejuni (strain RM1221): trpS (Q5HW79)
- Campylobacter jejuni subsp. jejuni serotype O:2 (strain ATCC 700819 / NCTC 11168): trpS (Q9PIB4)
- Caulobacter vibrioides (strain ATCC 19089 / CIP 103742 / CB 15) (Caulobacter crescentus): trpS (Q9AC05)
- Chlamydia caviae (strain ATCC VR-813 / DSM 19441 / 03DC25 / GPIC) (Chlamydophila caviae): trpS (Q821H9)
- Chlamydia muridarum (strain MoPn / Nigg): trpS (Q9PJF5)
- Chlamydia pneumoniae (Chlamydophila pneumoniae): trpS (Q9Z7A4)
- Chlamydia trachomatis serovar D (strain ATCC VR-885 / DSM 19411 / UW-3/Cx): trpS (O84589)
- Clostridium acetobutylicum (strain ATCC 824 / DSM 792 / JCM 1419 / IAM 19013 / LMG 5710 / NBRC 13948 / NRRL B-527 / VKM B-1787 / 2291 / W): trpS (Q97LD6)
- Clostridium longisporum: trpS (Q46127)
- Clostridium perfringens (strain 13 / Type A): trpS (Q8XMQ5)
- Clostridium tetani (strain Massachusetts / E88): trpS (Q891C7)
- Corynebacterium efficiens (strain DSM 44549 / YS-314 / AJ 12310 / JCM 11189 / NBRC 100395): trpS (Q8FRR3)
- Corynebacterium glutamicum (strain ATCC 13032 / DSM 20300 / JCM 1318 / BCRC 11384 / CCUG 27702 / LMG 3730 / NBRC 12168 / NCIMB 10025 / NRRL B-2784 / 534): trpS (Q8NSJ4)
- Danio rerio (Zebrafish) (Brachydanio rerio): wars (Q6PBS3)
- Deinococcus radiodurans (strain ATCC 13939 / DSM 20539 / JCM 16871 / CCUG 27074 / LMG 4051 / NBRC 15346 / NCIMB 9279 / VKM B-1422 / R1): trpS2 (Q9RVD6), trpS (Q9RWV7)
- Dictyostelium discoideum (Social amoeba): trpS (Q55DZ8), wars2 (Q86A90)
- Encephalitozoon cuniculi (strain GB-M1) (Microsporidian parasite): ECU11_0530 (O96771)
- Enterococcus faecalis (strain ATCC 700802 / V583): trpS (Q830U2)
- Escherichia coli (strain K12): trpS (P00954)
- Escherichia coli O157:H7: trpS (P67589)
- Escherichia coli O6:H1 (strain CFT073 / ATCC 700928 / UPEC): trpS (P67588)
- Fusobacterium nucleatum subsp. nucleatum (strain ATCC 25586 / DSM 15643 / BCRC 10681 / CIP 101130 / JCM 8532 / KCTC 2640 / LMG 13131 / VPI 4355): trpS (Q8RGA3)
- Geobacillus stearothermophilus (Bacillus stearothermophilus): trpS (P00953)
- Gloeobacter violaceus (strain ATCC 29082 / PCC 7421): trpS (Q7NCG8)
- Haemophilus ducreyi (strain 35000HP / ATCC 700724): trpS (Q7VPB2)
- Haemophilus influenzae (strain ATCC 51907 / DSM 11121 / KW20 / Rd): trpS (P43835)
- Halalkalibacterium halodurans (strain ATCC BAA-125 / DSM 18197 / FERM 7344 / JCM 9153 / C-125) (Bacillus halodurans): trpS (Q9K8Y2)
- Halobacterium salinarum (strain ATCC 700922 / JCM 11081 / NRC-1) (Halobacterium halobium): trpS1 (Q9HN83), trpS2 (Q9HN66)
- Helicobacter hepaticus (strain ATCC 51449 / 3B1): trpS (Q7VIP6)
- Helicobacter pylori (strain ATCC 700392 / 26695) (Campylobacter pylori): trpS (P56396)
- Helicobacter pylori (strain J99 / ATCC 700824) (Campylobacter pylori J99): trpS (Q9ZJX4)
- Homo sapiens (Human): WARS1 (P23381), WARS2 (Q9UGM6)
- Hyperthermus butylicus (strain DSM 5456 / JCM 9403 / PLM1-5): trpS (A2BLD4)
- Klebsiella aerogenes (Enterobacter aerogenes): trpS (Q9EYY6)
- Lactococcus lactis subsp. lactis (strain IL1403) (Streptococcus lactis): trpS (Q9CJD1)
- Leifsonia xyli subsp. xyli (strain CTCB07): trpS (Q6AGQ7)
- Listeria innocua serovar 6a (strain ATCC BAA-680 / CLIP 11262): trpS (Q929H5)
- Listeria monocytogenes serotype 4b (strain F2365): trpS (Q71XG7)
- Listeria monocytogenes serovar 1/2a (strain ATCC BAA-679 / EGD-e): trpS (Q8Y577)
- Malacoplasma penetrans (strain HF-2) (Mycoplasma penetrans): trpS (Q8EVV1)
- Mesorhizobium japonicum (strain LMG 29417 / CECT 9101 / MAFF 303099) (Mesorhizobium loti (strain MAFF 303099)): trpS (Q98C31)
- Methanocaldococcus jannaschii (strain ATCC 43067 / DSM 2661 / JAL-1 / JCM 10045 / NBRC 100440) (Methanococcus jannaschii): trpS (Q58810)
- Methanopyrus kandleri (strain AV19 / DSM 6324 / JCM 9639 / NBRC 100938): trpS (Q8TYF7)
- Methanosarcina acetivorans (strain ATCC 35395 / DSM 2834 / JCM 12185 / C2A): trpS (Q8TUA1)
- Methanosarcina mazei (strain ATCC BAA-159 / DSM 3647 / Goe1 / Go1 / JCM 11833 / OCM 88) (Methanosarcina frisia): trpS (Q8PWV5)
- Methanothermobacter thermautotrophicus (strain ATCC 29096 / DSM 1053 / JCM 10044 / NBRC 100330 / Delta H) (Methanobacterium thermoautotrophicum): trpS (O26352)
- Mus musculus (Mouse): Wars1 (P32921), Wars2 (Q9CYK1)
- Mycobacterium bovis (strain ATCC BAA-935 / AF2122/97): trpS (P67591)
- Mycobacterium leprae (strain TN): trpS (Q49901)
- Mycobacterium tuberculosis (strain ATCC 25618 / H37Rv): trpS (P9WFT3)
- Mycobacterium tuberculosis (strain CDC 1551 / Oshkosh): trpS (P9WFT2)
- Mycoplasmoides gallisepticum (strain R(low / passage 15 / clone 2)) (Mycoplasma gallisepticum): trpS (Q7NAT8)
- Mycoplasmoides genitalium (strain ATCC 33530 / DSM 19775 / NCTC 10195 / G37) (Mycoplasma genitalium): trpS (P47372)
- Mycoplasmoides pneumoniae (strain ATCC 29342 / M129 / Subtype 1) (Mycoplasma pneumoniae): trpS (P75510)
- Mycoplasmopsis pulmonis (strain UAB CTIP) (Mycoplasma pulmonis): trpS (Q98PH7)
- Neisseria meningitidis serogroup A / serotype 4A (strain DSM 15465 / Z2491): trpS (Q9JTQ0)
- Neisseria meningitidis serogroup B (strain ATCC BAA-335 / MC58): trpS (Q9JYQ9)
- Nostoc sp. (strain PCC 7120 / SAG 25.82 / UTEX 2576): trpS (Q8YXE4)
- Oceanobacillus iheyensis (strain DSM 14371 / CIP 107618 / JCM 11309 / KCTC 3954 / HTE831): trpS (Q8ERU2)
- Oryctolagus cuniculus (Rabbit): WARS1 (P23612)
- Parasynechococcus marenigrum (strain WH8102): trpS (Q7TTU9)
- Pasteurella multocida (strain Pm70): trpS (P57956)
- Photorhabdus laumondii subsp. laumondii (strain DSM 15139 / CIP 105565 / TT01) (Photorhabdus luminescens subsp. laumondii): trpS (Q7NA61)
- Pongo abelii (Sumatran orangutan) (Pongo pygmaeus abelii): WARS1 (Q5R4J1)
- Porphyromonas gingivalis (strain ATCC BAA-308 / W83): trpS (Q7MT94)
- Prochlorococcus marinus (strain MIT 9313): trpS (Q7TV34)
- Prochlorococcus marinus (strain SARG / CCMP1375 / SS120): trpS (Q7VBM9)
- Prochlorococcus marinus subsp. pastoris (strain CCMP1986 / NIES-2087 / MED4): trpS (Q7V286)
- Pseudomonas aeruginosa (strain ATCC 15692 / DSM 22644 / CIP 104116 / JCM 14847 / LMG 12228 / 1C / PRS 101 / PAO1): trpS (Q9HVX6)
- Pseudomonas putida (strain ATCC 47054 / DSM 6125 / CFBP 8728 / NCIMB 11950 / KT2440): trpS (Q88NA1)
- Pseudomonas syringae pv. tomato (strain ATCC BAA-871 / DC3000): trpS (Q87WW4)
- Pyrobaculum aerophilum (strain ATCC 51768 / DSM 7523 / JCM 9630 / CIP 104966 / NBRC 100827 / IM2): trpS (Q8ZTU5)
- Pyrobaculum arsenaticum (strain DSM 13514 / JCM 11321 / PZ6): trpS (A4WL99)
- Pyrobaculum calidifontis (strain DSM 21063 / JCM 11548 / VA1): trpS (A3MX72)
- Pyrococcus abyssi (strain GE5 / Orsay): trpS (Q9UY11)
- Pyrococcus furiosus (strain ATCC 43587 / DSM 3638 / JCM 8422 / Vc1): trpS (Q8U453)
- Pyrococcus horikoshii (strain ATCC 700860 / DSM 12428 / JCM 9974 / NBRC 100139 / OT-3): trpS (O59584)
- Ralstonia nicotianae (strain ATCC BAA-1114 / GMI1000) (Ralstonia solanacearum): trpS (Q8Y0A1)
- Rattus norvegicus (Rat): Wars1 (Q6P7B0)
- Rhizobium meliloti (strain 1021) (Ensifer meliloti) (Sinorhizobium meliloti): trpS (Q92SI9)
- Rhodopirellula baltica (strain DSM 10527 / NCIMB 13988 / SH1): trpS (Q7UQA4)
- Rickettsia bellii (strain RML369-C): trpS (Q1RIE3)
- Rickettsia conorii (strain ATCC VR-613 / Malish 7): trpS (Q92HR1)
- Rickettsia felis (strain ATCC VR-1525 / URRWXCal2) (Rickettsia azadi): trpS (Q4UL98)
- Rickettsia prowazekii (strain Madrid E): trpS (Q9ZD76)
- Rickettsia typhi (strain ATCC VR-144 / Wilmington): trpS (Q68WR2)
- Saccharolobus solfataricus (strain ATCC 35092 / DSM 1617 / JCM 11322 / P2) (Sulfolobus solfataricus): trpS (Q97ZX0)
- Saccharomyces cerevisiae (strain ATCC 204508 / S288c) (Baker's yeast): WRS1 (Q12109), MSW1 (P04803)
- Salmonella typhi: trpS (P0A2P3)
- Salmonella typhimurium (strain LT2 / SGSC1412 / ATCC 700720): trpS (P0A2P2)
- Schizosaccharomyces pombe (strain 972 / ATCC 24843) (Fission yeast): wrs1 (Q09692), msw1 (O42875)
- Shewanella oneidensis (strain ATCC 700550 / JCM 31522 / CIP 106686 / LMG 19005 / NCIMB 14063 / MR-1): trpS (Q8EK12)
- Shigella flexneri: trpS (Q83JA5)
- Staphylococcus aureus (strain COL): trpS (Q5HH88)
- Staphylococcus aureus (strain MRSA252): trpS (Q6GI89)
- Staphylococcus aureus (strain MSSA476): trpS (Q6GAT0)
- Staphylococcus aureus (strain MW2): trpS (P67594)
- Staphylococcus aureus (strain Mu50 / ATCC 700699): trpS (P67592)
- Staphylococcus aureus (strain N315): trpS (P67593)
- Staphylococcus epidermidis (strain ATCC 12228 / FDA PCI 1200): trpS (Q8CT69)
- Staphylococcus epidermidis (strain ATCC 35984 / DSM 28319 / BCRC 17069 / CCUG 31568 / BM 3577 / RP62A): trpS (Q5HQH4)
- Streptococcus agalactiae serotype III (strain NEM316): trpS (Q8E2J5)
- Streptococcus agalactiae serotype V (strain ATCC BAA-611 / 2603 V/R): trpS (Q8DWP7)
- Streptococcus mutans serotype c (strain ATCC 700610 / UA159): trpS (Q8DRR1)
- Streptococcus pneumoniae (strain ATCC BAA-255 / R6): trpS (P67596)
- Streptococcus pneumoniae serotype 4 (strain ATCC BAA-334 / TIGR4): trpS (P67595)
- Streptococcus pyogenes serotype M1: trpS (Q99XH4)
- Streptococcus pyogenes serotype M18 (strain MGAS8232): trpS (P67598)
- Streptococcus pyogenes serotype M3 (strain ATCC BAA-595 / MGAS315): trpS (P0DG60)
- Streptococcus pyogenes serotype M3 (strain SSI-1): trpS (P0DG61)
- Streptococcus pyogenes serotype M6 (strain ATCC BAA-946 / MGAS10394): trpS (Q5X9A2)
- Streptomyces avermitilis (strain ATCC 31267 / DSM 46492 / JCM 5070 / NBRC 14893 / NCIMB 12804 / NRRL 8165 / MA-4680): trpS1 (Q82E91), trpS2 (Q82HU1)
- Streptomyces coelicolor (strain ATCC BAA-471 / A3(2) / M145): trpS1 (Q8CJX0), trpS2 (Q9KZA7)
- Sulfolobus acidocaldarius (strain ATCC 33909 / DSM 639 / JCM 8929 / NBRC 15157 / NCIMB 11770): trpS (Q4JBG7)
- Sulfurisphaera tokodaii (strain DSM 16993 / JCM 10545 / NBRC 100140 / 7) (Sulfolobus tokodaii): trpS (Q976M1)
- Synechocystis sp. (strain ATCC 27184 / PCC 6803 / Kazusa): trpS (P73655)
- Thermococcus kodakarensis (strain ATCC BAA-918 / JCM 12380 / KOD1) (Pyrococcus kodakaraensis (strain KOD1)): trpS (Q5JEP3)
- Thermococcus onnurineus (strain NA1): trpS (B6YUH1)
- Thermococcus sibiricus (strain DSM 12597 / MM 739): trpS (C6A032)
- Thermoplasma acidophilum (strain ATCC 25905 / DSM 1728 / JCM 9062 / NBRC 15155 / AMRC-C165): trpS (Q9HIW5)
- Thermoplasma volcanium (strain ATCC 51530 / DSM 4299 / JCM 9571 / NBRC 15438 / GSS1): trpS (Q978Y8)
- Thermosynechococcus vestitus (strain NIES-2133 / IAM M-273 / BP-1): trpS (Q8DHG3)
- Thermotoga maritima (strain ATCC 43589 / DSM 3109 / JCM 10099 / NBRC 100826 / MSB8): trpS (Q9WYW2)
- Treponema pallidum (strain DSM 117211 / Nichols): trpS (O83640)
- Tropheryma whipplei (strain TW08/27) (Whipple's bacillus): trpS (Q83HC3)
- Tropheryma whipplei (strain Twist) (Whipple's bacillus): trpS (Q83FN1)
- Ureaplasma parvum serovar 3 (strain ATCC 700970): trpS (Q9PQW8)
- Vibrio cholerae serotype O1 (strain ATCC 39315 / El Tor Inaba N16961): trpS (Q9KNV7)
- Vibrio parahaemolyticus serotype O3:K6 (strain RIMD 2210633): trpS (Q87L13)
- Vibrio vulnificus (strain CMCP6): trpS (Q8DCT6)
- Vibrio vulnificus (strain YJ016): trpS (Q7MH15)
- Wigglesworthia glossinidia brevipalpis: trpS (Q8D1X5)
- Wolinella succinogenes (strain ATCC 29543 / DSM 1740 / CCUG 13145 / JCM 31913 / LMG 7466 / NCTC 11488 / FDC 602W) (Vibrio succinogenes): trpS (Q7MAE0)
- Xanthomonas campestris pv. campestris (strain ATCC 33913 / DSM 3586 / NCPPB 528 / LMG 568 / P 25): trpS (Q8P3Z4)
- Xanthomonas citri pv. citri (strain 306): trpS (Q8PFH5)
- Xylella fastidiosa (strain 9a5c): trpS (Q9PG74)
- Xylella fastidiosa (strain Temecula1 / ATCC 700964): trpS (Q87B10)
- Yersinia pestis: trpS (Q8ZJF2)

This is EC 6.1.1.2, tryptophan--tRNA ligase.
Other names: L-tryptophan-tRNA(Trp) ligase (AMP-forming); TrpRS; tryptophan translase; tryptophanyl ribonucleic synthetase; tryptophanyl-transfer ribonucleate synthetase; tryptophanyl-transfer ribonucleic acid synthetase; tryptophanyl-transfer ribonucleic synthetase; tryptophanyl-transfer RNA synthetase; tryptophanyl-tRNA synthase; tryptophanyl-tRNA synthetase
Class: Ligases (EC 6.-.-.-) > Forming carbon-oxygen bonds (EC 6.1.-.-) > Ligases forming aminoacyl-tRNA and related compounds (EC 6.1.1.-)
